Reaction: NADH (MNXM10) + a trans-delta2-cis,cis-delta11,29-C48:3-[acp] (MNXM13106) + H(+) (MNXM1) = a cis,cis-delta11,29-C48:2-[acp] (MNXM11017) + NAD(+) (MNXM8)
Mass and charge balanced.
Compounds:
- NADH (MNXM10; chebi:57945), C21H27N7O14P2, charge -2, SMILES NC(=O)C1=CN([C@@H]2O[C@H](COP(=O)([O-])OP(=O)([O-])OC[C@H]3O[C@@H](N4C=NC5=C4N=CN=C5N)[C@H](O)[C@@H]3O)[C@@H](O)[C@H]2O)C=CC1
- a trans-delta2-cis,cis-delta11,29-C48:3-[acp] (MNXM13106; metacycM:trans-D2-cis-cis-D11-29-C48-3-ACPs), C62H113N3O9PS*2, charge -1, SMILES [*]N[C@@H](COP(=O)([O-])OCC(C)(C)[C@@H](O)C(=O)NCCC(=O)NCCSC(=O)/C=C/CCCCCCC/C=C\CCCCCCCCCCCCCCCC/C=C\CCCCCCCCCCCCCCCCCC)C([*])=O
- H(+) (MNXM1; mnx:PROTON), H, charge 1, SMILES [H+]
- a cis,cis-delta11,29-C48:2-[acp] (MNXM11017; metacycM:cis-cis-D11-29-C48-2-ACPs), C62H115N3O9PS*2, charge -1, SMILES [*]N[C@@H](COP(=O)([O-])OCC(C)(C)[C@@H](O)C(=O)NCCC(=O)NCCSC(=O)CCCCCCCCC/C=C\CCCCCCCCCCCCCCCC/C=C\CCCCCCCCCCCCCCCCCC)C([*])=O
- NAD(+) (MNXM8; chebi:57540), C21H26N7O14P2, charge -1, SMILES NC(=O)C1=CC=C[N+]([C@@H]2O[C@H](COP(=O)([O-])OP(=O)([O-])OC[C@H]3O[C@@H](N4C=NC5=C4N=CN=C5N)[C@H](O)[C@@H]3O)[C@@H](O)[C@H]2O)=C1

The same reaction in each source database:
- MetaCyc: a cis,cis-delta11,29-C48:2-[acp] + NAD+ <= a trans-delta2-cis,cis-delta11,29-C48:3-[acp] + NADH + H+
- ModelSEED: NADH + H+ + a trans-delta2-cis,cis-delta11,29-C48:3-[acp] = NAD + a cis,cis-delta11,29-C48:2-[acp]

Names: trans-delta2-cis,cis-delta11,29-C48:3-[acyl-carrier protein] reductase; trans-delta2-cis,cis-delta11,29-C48:3-[acyl-carrier protein] reductase (NADPH, B-specific); RXN1G-915.c; RXN1G-915.d; enoyl-[acyl-carrier-protein] reductase (NADPH, Si-specific); meromycolic acid enoyl-[acyl-carrier-protein] reductase
EC numbers: 1.3.1.10 (enoyl-[acyl-carrier-protein] reductase (NADPH, Si-specific)); 1.3.1.118 (meromycolic acid enoyl-[acyl-carrier-protein] reductase)
Source identifiers: MetaCyc RXN1G-915, ModelSEED rxn26721, ModelSEED rxn38662
MetaNetX MNXR123628
